Category: Megaepiphyseal dwarfism
Organism: Homo sapiens
Source: DisGeNet, disease

Members (2):
1. COL11A2, COL2A1